Organism: Haemophilus influenzae (strain PittGG)

Sub-pathway: L-asparagine from L-aspartate (ammonia route)
Step 1 of 1: Aspartate--ammonia ligase, gene asnA (CGSHiGG_06095), UniProt A5UH70, EC 6.3.1.1
  L-aspartate + NH4(+) + ATP = L-asparagine + AMP + diphosphate + H(+) [RHEA:11372]
  Location: Cytoplasm
  Evidence for the pathway: by sequence model

Pathway: L-asparagine biosynthesis (amino-acid biosynthesis) in Haemophilus influenzae (strain PittGG).
